SP100 (Homo sapiens): relations recorded in Comparative Toxicogenomics Database
Pathway Commons computed the links between genes from records about chemicals. Many just mean that two genes share a chemical or a treatment in the cited papers.

SP100 has its expression controlled by IFNB1; INS [PMID 28628672]; PIK3CA [PMID 20453058].
SP100 has its state changed by BCL2 [PMID 19631782].
SP100 is affected by (-)-demecolcine [PMID 23649840]; (-)-epigallocatechin 3-gallate [PMID 22079256]; 17beta-estradiol [PMID 19619570, 21185374]; 2,3,7,8-tetrachlorodibenzodioxine [PMID 16704738, 19619570, 20106945, 21632981]; 2-palmitoylglycerol [PMID 37199045]; 3-isobutyl-1-methyl-7H-xanthine [PMID 28628672]; Arsenic [PMID 25304211]; CGP 52608 [PMID 28238834]; Gold [PMID 25523186]; Resveratrol [PMID 19631782]; Selenium [PMID 19244175]; Vincristine [PMID 23649840]; Vitamin E [PMID 19244175]; all-trans-retinoic acid [PMID 33167477]; alpha phellandrene [PMID 25075043]; bisphenol A [PMID 25047013, 25181051]; bisphenol F [PMID 28628672, 31601247]; caffeine [PMID 35688186]; cobalt dichloride [PMID 19376846]; copper(II) sulfate [PMID 19549813]; coumarin [PMID 35688186]; cyclosporin A [PMID 22147139]; dexamethasone [PMID 28628672]; doxorubicin [PMID 29803840]; entinostat [PMID 27188386].
SP100 is affected by geraniol [PMID 27683099]; indometacin [PMID 28628672]; ivermectin [PMID 32959892]; lipopolysaccharide [PMID 30501627]; methyl methanesulfonate [PMID 23649840]; methylarsonous acid [PMID 22108045]; nickel atom [PMID 24768652, 25583101]; nickel dichloride [PMID 21466819]; paracetamol [PMID 21420995, 26690555, 29067470, 33387578]; polychlorobiphenyl [PMID 21334430]; potassium chromate [PMID 22079256]; propanal [PMID 26079696]; quercetin [PMID 35688186]; ruxolitinib [PMID 28365849]; silicon dioxide [PMID 25351596]; triclosan [PMID 30510588]; valproic acid [PMID 28001369]; vorinostat [PMID 19631782, 27188386].
SP100 is in a complex with PML; RORA.